Organism: Paraburkholderia xenovorans (strain LB400)

Member: Glycerol-3-phosphate dehydrogenase [NAD(P)+], gene gpsA (Bxeno_A0285), UniProt Q146B6, EC 1.1.1.94
  dihydroxyacetone phosphate + NADH + H(+) => sn-glycerol 3-phosphate + NAD(+) [RHEA:11092]
  dihydroxyacetone phosphate + NADPH + H(+) => sn-glycerol 3-phosphate + NADP(+) [RHEA:11096]
  Location: Cytoplasm
  Evidence for the pathway: by sequence model

Pathway: glycerophospholipid metabolism (membrane lipid metabolism) in Paraburkholderia xenovorans (strain LB400).
